Paxip1: innate immunity interactions
Curated in InnateDB. Organism: Mus musculus.

Paxip1 physically interacts with Stat3 (physical interaction; Paxip1 dna). chromatin immunoprecipitation assays, fibroblast, embryonic fibroblast cell line, PMID 18065416